Pathway figure: Arabidopsis PSEUDO-RESPONSE REGULATOR7 Is a Signaling Intermediate in Phytochrome-Regulated Seedling Deetiolation and Phasing of the Circadian Clock
Paper: Arabidopsis PSEUDO-RESPONSE REGULATOR7 Is a Signaling Intermediate in Phytochrome-Regulated Seedling Deetiolation and Phasing of the Circadian Clock. Karen A. Kaczorowski, et al. Plant Cell. 2003 Nov;15(11):2654-2665. PMC280569, F7
Automatic matches of the figure's words to Homo sapiens gene names (unchecked): TNFSF14, TRNT1, PRR7

Caption: Model of the Proposed PRR7 Function in Phytochrome-Regulated Seedling Deetiolation and Phasing of the Circadian Oscillator.Light perceived by phytochromes induces both seedling deetiolation and oscillations in expression of the central clock–component genes CCA1, LHY, and TOC1. PRR7 acts positively in the pathway that controls seedling photomorphogenesis but negatively in the circadian cycle by transiently repressing or delaying CCA1 and LHY expression during a temporally defined window and by antagonizing or repressing the promotive activity of TOC1. PRR7 expression also is controlled by the circadian clock.
